6 reactions in ModelSEED biochemistry, ordered through shared intermediates.

1. ATP:L-glutamate 5-phosphotransferase (rxn00179): ATP + L-Glutamate <=> ADP + L-Glutamyl 5-phosphate. EC 2.7.2.11; dG'0 8.0 +/- 0.6 kcal/mol (eQuilibrator)
2. L-glutamate-5-semialdehyde:NADP+ 5-oxidoreductase (phosphorylating) (rxn02373): NADP + Phosphate + L-Glutamate5-semialdehyde <=> NADPH + H+ + L-Glutamyl 5-phosphate. EC 1.2.1.41; dG'0 3.4 +/- 0.4 kcal/mol (eQuilibrator)
3. L-glutamate:NAD+ oxidoreductase (deaminating) (rxn00182): H2O + NAD + L-Glutamate <=> NADH + NH3 + 2-Oxoglutarate + H+. EC 1.4.1.2, 1.4.1.3, 1.4.1.4; dG'0 8.2 +/- 1.5 kcal/mol (openTECR)
4. L-Ornithine:2-oxo-acid aminotransferase (rxn00467): 2-Oxoglutarate + Ornithine <=> L-Glutamate + L-Glutamate5-semialdehyde. EC 2.6.1.13
5. L-Glutamate:NADP+ oxidoreductase (deaminating) (rxn00184): H2O + NADP + L-Glutamate <=> NADPH + NH3 + 2-Oxoglutarate + H+. EC 1.4.1.3, 1.4.1.4; dG'0 8.4 +/- 0.6 kcal/mol (openTECR)
6. glutamate dehydrogenase [NAD(P)+] (rxn19826): H2O + L-Glutamate + NAD-P-OR-NOP <=> NH3 + 2-Oxoglutarate + H+ + NADH-P-OR-NOP. EC 1.4.1.3

The MetaCyc pathway above is L-ornithine biosynthesis II.
Classes: L-Ornithine Biosynthesis; Other Amino Acid Biosynthesis; Proteinogenic Amino Acid Biosynthesis; Amino Acid Biosynthesis
Contains: L-glutamate biosynthesis II; L-glutamate biosynthesis III; L-glutamate degradation I; L-glutamate degradation X